Organism: Xenopus laevis (African clawed frog)

Sub-pathway: L-methionine from S-methyl-5-thio-alpha-D-ribose 1-phosphate
Step 1 of 6: Methylthioribose-1-phosphate isomerase, gene mri1, UniProt Q4FZP2, EC 5.3.1.23
  5-(methylsulfanyl)-alpha-D-ribose 1-phosphate = 5-(methylsulfanyl)-D-ribulose 1-phosphate [RHEA:19989]
  Location: Cytoplasm. Nucleus
  Function: Catalyzes the interconversion of methylthioribose-1-phosphate (MTR-1-P) into methylthioribulose-1-phosphate (MTRu-1-P).
  Evidence for the pathway: by sequence model
Step 2 of 6: Methylthioribulose-1-phosphate dehydratase, gene apip, UniProt Q6NU29, EC 4.2.1.109
  5-(methylsulfanyl)-D-ribulose 1-phosphate = 5-methylsulfanyl-2,3-dioxopentyl phosphate + H2O [RHEA:15549]
  Cofactors: Zn(2+)
  Location: Cytoplasm
  Evidence for the pathway: by sequence model
Step 3 of 6: Enolase-phosphatase E1, gene enoph1, UniProt Q569R5, EC 3.1.3.77
  5-methylsulfanyl-2,3-dioxopentyl phosphate + H2O = 1,2-dihydroxy-5-(methylsulfanyl)pent-1-en-3-one + phosphate [RHEA:21700]
  Cofactors: Mg(2+)
  Location: Cytoplasm. Nucleus
  Evidence for the pathway: by sequence model
Step 4 of 6: Enolase-phosphatase E1, gene enoph1, UniProt Q569R5, EC 3.1.3.77
  5-methylsulfanyl-2,3-dioxopentyl phosphate + H2O = 1,2-dihydroxy-5-(methylsulfanyl)pent-1-en-3-one + phosphate [RHEA:21700]
  Cofactors: Mg(2+)
  Location: Cytoplasm. Nucleus
  Function: Bifunctional enzyme that catalyzes the enolization of 2,3-diketo-5-methylthiopentyl-1-phosphate (DK-MTP-1-P) into the intermediate 2-hydroxy-3-keto-5-methylthiopentenyl-1-phosphate (HK-MTPenyl-1-P), which is then dephosphorylated to form the acireductone 1,2-dihydroxy-3-keto-5-methylthiopentene (DHK-MTPene).
  Evidence for the pathway: by sequence model
Step 5 of 6: Acireductone dioxygenase, gene adi1, UniProt Q3B8C8, EC 1.13.11.54, 1.13.11.53
  1,2-dihydroxy-5-(methylsulfanyl)pent-1-en-3-one + O2 = 4-methylsulfanyl-2-oxobutanoate + formate + 2 H(+) [RHEA:24504]
  1,2-dihydroxy-5-(methylsulfanyl)pent-1-en-3-one + O2 = 3-(methylsulfanyl)propanoate + CO + formate + 2 H(+) [RHEA:14161]
  Cofactors: Fe(2+), Ni(2+)
  Location: Cytoplasm. Nucleus. Cell membrane; Peripheral membrane protein; Cytoplasmic side
  Evidence for the pathway: by sequence model

Pathway: L-methionine biosynthesis via salvage pathway (amino-acid biosynthesis) in Xenopus laevis (African clawed frog).
